Causal activity model. Organism: Danio rerio.

1. activity of slc12a2l
   occurs in: lateral line nerve glial cell
   is causally upstream of or within step 2 (peripheral nervous system myelin maintenance) [mutant phenotype: PMID 32364583]

2. peripheral nervous system myelin maintenance
   occurs in: posterior lateral line

Gene products: slc12a2l

Model: ZDB-PUB-200505-3 slc12a2l myelin maintenance